MNXR158863: Alpha-Amylase

Reaction: maltoheptaose + 2 D-glucose = Maltononaose + 2 H2O
Mass and charge balanced.

The same reaction in each source database:
- BiGG HMR_8571 (Alpha-Amylase): 2 D-Glucose + Maltoheptaose = 2 H2O H2O + Maltononaose
